Organism: Leptospira biflexa serovar Patoc (strain Patoc 1 / Ames)

Member: 3-deoxy-manno-octulosonate cytidylyltransferase, gene kdsB (LBF_0194), UniProt B0SA58, EC 2.7.7.38
  3-deoxy-alpha-D-manno-oct-2-ulosonate + CTP = CMP-3-deoxy-beta-D-manno-octulosonate + diphosphate [RHEA:23448]
  Location: Cytoplasm
  Function: Activates KDO (a required 8-carbon sugar) for incorporation into bacterial lipopolysaccharide in Gram-negative bacteria.
  Evidence for the pathway: by sequence model

Pathway: lipopolysaccharide biosynthesis (bacterial outer membrane biogenesis) in Leptospira biflexa serovar Patoc (strain Patoc 1 / Ames).
